Curated chemical-gene interactions, Comparative Toxicogenomics Database
Organism: Mus musculus

Interactions in context:
- [1-nitropyrene co-treated with the compound] results in increased mutagenesis of KRAS gene (PMID 10396879)

Compound: KC 400 (MeSH C039772)
